Causal activity model. Organism: Danio rerio.

1. activity of vma21 [mutant phenotype: PMID 39994482]
   is causally upstream of or within regulation of lysosome organization [mutant phenotype: PMID 39994482]

2. activity of vma21 [mutant phenotype: PMID 39994482]
   is causally upstream of or within regulation of autophagy [mutant phenotype: PMID 39994482]

Gene products: vma21

Model: Regulation of autophagy enabled by vma21 Drer